Text mining of the figure suggests these Homo sapiens genes: CAT, GSTM1, BAX
Text mining of the figure suggests these Mus musculus genes: Mt1, Mt2, Cat, Gstm1, Bax

Caption: Mechanisms by which melatonin ameliorates oxidative stress via modulation of the Nrf2 pathway in cryopreserved OTs.
Paper: Melatonin Inhibits Oxidative Stress and Apoptosis in Cryopreserved Ovarian Tissues via Nrf2/HO-1 Signaling Pathway. Tie Cheng Sun, et al. Front Mol Biosci. 2020;7:163. PMC7403229, F7
Pathway figure: Mechanisms by which melatonin ameliorates oxidative stress via modulation of the Nrf2 pathway in cryopreserved OTs
